N-(adamantan-1-yl)-1-(5-fluoropentyl)-1H-indole-3-carboxamide
Mus musculus, Comparative Toxicogenomics Database, MeSH C000603149

Interactions in context:
- N-(adamantan-1-yl)-1-(5-fluoropentyl)-1H-indole-3-carboxamide inhibits the reaction [3-(2-hydroxy-4-(1,1-dimethylheptyl)phenyl)-4-(3-hydroxypropyl)cyclohexanol binds to CNR1 protein] (PMID 28597570)
- N-(adamantan-1-yl)-1-(5-fluoropentyl)-1H-indole-3-carboxamide binds to and results in increased activity of CNR2 protein (PMID 27194477)
- N-(adamantan-1-yl)-1-(5-fluoropentyl)-1H-indole-3-carboxamide inhibits the reaction [3-(2-hydroxy-4-(1,1-dimethylheptyl)phenyl)-4-(3-hydroxypropyl)cyclohexanol binds to CNR2 protein] (PMID 28597570)

Effects on cell and tissue processes:
- [N-(adamantan-1-yl)-1-(5-fluoropentyl)-1H-indole-3-carboxamide binds to and results in increased activity of CNR2 protein] inhibits the reaction [Colforsin results in increased activation of adenylate cyclase activity], in HEK293 Cells (PMID 27194477)
- [N-(adamantan-1-yl)-1-(5-fluoropentyl)-1H-indole-3-carboxamide binds to and results in increased activity of CNR2 protein] inhibits the reaction [[Colforsin results in increased activation of adenylate cyclase activity] which results in increased abundance of Cyclic AMP], in HEK293 Cells (PMID 27194477)
- [N-(adamantan-1-yl)-1-(5-fluoropentyl)-1H-indole-3-carboxamide binds to and results in increased activity of CNR2 protein] which results in increased adenylate cyclase-inhibiting G protein-coupled acetylcholine receptor signaling pathway, in HEK293 Cells (PMID 27194477)
- AM 251 inhibits the reaction [N-(adamantan-1-yl)-1-(5-fluoropentyl)-1H-indole-3-carboxamide results in decreased auditory behavior] (PMID 28597570)
- N-(adamantan-1-yl)-1-(5-fluoropentyl)-1H-indole-3-carboxamide results in decreased auditory behavior (PMID 28597570)
- AM 251 inhibits the reaction [N-(adamantan-1-yl)-1-(5-fluoropentyl)-1H-indole-3-carboxamide results in decreased behavioral response to pain], in Tail (PMID 28597570)
- N-(adamantan-1-yl)-1-(5-fluoropentyl)-1H-indole-3-carboxamide results in decreased behavioral response to pain, in Tail (PMID 28597570)
- AM 251 inhibits the reaction [N-(adamantan-1-yl)-1-(5-fluoropentyl)-1H-indole-3-carboxamide results in increased heat dissipation], in Body Regions (PMID 28597570)
- N-(adamantan-1-yl)-1-(5-fluoropentyl)-1H-indole-3-carboxamide results in increased heat dissipation, in Body Regions (PMID 28597570)
- N-(adamantan-1-yl)-1-(5-fluoropentyl)-1H-indole-3-carboxamide affects locomotion involved in locomotory behavior (PMID 28597570)
- N-(adamantan-1-yl)-1-(5-fluoropentyl)-1H-indole-3-carboxamide results in increased positive regulation of G protein-coupled receptor internalization, in HEK293 Cells (PMID 27194477)
- [N-(adamantan-1-yl)-1-(5-fluoropentyl)-1H-indole-3-carboxamide results in increased positive regulation of G protein-coupled receptor internalization] which results in increased uptake of CNR2 protein, in HEK293 Cells (PMID 27194477)
- AM 251 inhibits the reaction [N-(adamantan-1-yl)-1-(5-fluoropentyl)-1H-indole-3-carboxamide results in decreased reflex], in Ear (PMID 28597570)
- AM 251 inhibits the reaction [N-(adamantan-1-yl)-1-(5-fluoropentyl)-1H-indole-3-carboxamide results in decreased reflex], in Eye (PMID 28597570)
- N-(adamantan-1-yl)-1-(5-fluoropentyl)-1H-indole-3-carboxamide results in decreased reflex, in Ear (PMID 28597570)
- N-(adamantan-1-yl)-1-(5-fluoropentyl)-1H-indole-3-carboxamide results in decreased reflex, in Eye (PMID 28597570)
- N-(adamantan-1-yl)-1-(5-fluoropentyl)-1H-indole-3-carboxamide affects regulation of mitochondrial membrane potential, in Neurons, Cell Line, Tumor (PMID 28597570)
- AM 251 affects the reaction [N-(adamantan-1-yl)-1-(5-fluoropentyl)-1H-indole-3-carboxamide results in decreased visual perception] (PMID 28597570)
- N-(adamantan-1-yl)-1-(5-fluoropentyl)-1H-indole-3-carboxamide results in decreased visual perception (PMID 28597570)
